Reactions recorded in HMDB (Homo sapiens)

Cycloheterophyllin = 6-{[6,15-dihydroxy-19,19-dimethyl-22-(3-methylbut-2-en-1-yl)-11-(2-methylprop-1-en-1-yl)-13-oxo-2,10,20-trioxapentacyclo[12.8.0.0³,¹².0⁴,⁹.0¹⁶,²¹]docosa-1(14),3(12),4,6,8,15,17,21-octaen-7-yl]oxy}-3,4,5-trihydroxyoxane-2-carboxylic acid
Cycloheterophyllin = 6-{[7,15-dihydroxy-19,19-dimethyl-22-(3-methylbut-2-en-1-yl)-11-(2-methylprop-1-en-1-yl)-13-oxo-2,10,20-trioxapentacyclo[12.8.0.0³,¹².0⁴,⁹.0¹⁶,²¹]docosa-1(14),3(12),4,6,8,15,17,21-octaen-6-yl]oxy}-3,4,5-trihydroxyoxane-2-carboxylic acid
Cycloheterophyllin = 6-{[6,7-dihydroxy-19,19-dimethyl-22-(3-methylbut-2-en-1-yl)-11-(2-methylprop-1-en-1-yl)-13-oxo-2,10,20-trioxapentacyclo[12.8.0.0³,¹².0⁴,⁹.0¹⁶,²¹]docosa-1(14),3(12),4(9),5,7,15,17,21-octaen-15-yl]oxy}-3,4,5-trihydroxyoxane-2-carboxylic acid
6-[3-(2-hydroxypropan-2-yl)oxiran-2-yl]-7-methoxy-2H-chromen-2-one = 2-amino-4-({1-[(carboxymethyl)-C-hydroxycarbonimidoyl]-2-{[1,3-dihydroxy-1-(7-methoxy-2-oxo-2H-chromen-6-yl)-3-methylbutan-2-yl]sulfanyl}ethyl}-C-hydroxycarbonimidoyl)butanoic acid
6-[3-(2-hydroxypropan-2-yl)oxiran-2-yl]-7-methoxy-2H-chromen-2-one = 2-amino-4-({1-[(carboxymethyl)-C-hydroxycarbonimidoyl]-2-{[2,3-dihydroxy-1-(7-methoxy-2-oxo-2H-chromen-6-yl)-3-methylbutyl]sulfanyl}ethyl}-C-hydroxycarbonimidoyl)butanoic acid
5,7-dihydroxy-3-{[3,4,5-trihydroxy-6-(hydroxymethyl)oxan-2-yl]oxy}-2-(3,4,5-trihydroxyphenyl)-1λ⁴-chromen-1-ylium = 5-[(6-carboxy-3,4,5-trihydroxyoxan-2-yl)oxy]-7-hydroxy-3-{[3,4,5-trihydroxy-6-(hydroxymethyl)oxan-2-yl]oxy}-2-(3,4,5-trihydroxyphenyl)-1λ⁴-chromen-1-ylium
5,7-dihydroxy-3-{[3,4,5-trihydroxy-6-(hydroxymethyl)oxan-2-yl]oxy}-2-(3,4,5-trihydroxyphenyl)-1λ⁴-chromen-1-ylium = 2-{3-[(6-carboxy-3,4,5-trihydroxyoxan-2-yl)oxy]-4,5-dihydroxyphenyl}-5,7-dihydroxy-3-{[3,4,5-trihydroxy-6-(hydroxymethyl)oxan-2-yl]oxy}-1λ⁴-chromen-1-ylium
5,7-dihydroxy-3-{[3,4,5-trihydroxy-6-(hydroxymethyl)oxan-2-yl]oxy}-2-(3,4,5-trihydroxyphenyl)-1λ⁴-chromen-1-ylium = 2-{4-[(6-carboxy-3,4,5-trihydroxyoxan-2-yl)oxy]-3,5-dihydroxyphenyl}-5,7-dihydroxy-3-{[3,4,5-trihydroxy-6-(hydroxymethyl)oxan-2-yl]oxy}-1λ⁴-chromen-1-ylium
5,7-dihydroxy-3-{[3,4,5-trihydroxy-6-(hydroxymethyl)oxan-2-yl]oxy}-2-(3,4,5-trihydroxyphenyl)-1λ⁴-chromen-1-ylium = (6-carboxy-3,4,5-trihydroxyoxan-2-yl)(5-hydroxy-3-{[3,4,5-trihydroxy-6-(hydroxymethyl)oxan-2-yl]oxy}-2-(3,4,5-trihydroxyphenyl)-7H-chromen-7-ylidene)oxidanium
5,7-dihydroxy-3-{[3,4,5-trihydroxy-6-(hydroxymethyl)oxan-2-yl]oxy}-2-(3,4,5-trihydroxyphenyl)-1λ⁴-chromen-1-ylium = {[6-({2-[3,5-dihydroxy-4-(sulfooxy)phenyl]-7-hydroxy-5-oxo-5H-chromen-3-yl}oxy)-3,4,5-trihydroxyoxan-2-yl]methyl}oxidanium
3,7-dihydroxy-5-{[3,4,5-trihydroxy-6-(hydroxymethyl)oxan-2-yl]oxy}-2-(3,4,5-trihydroxyphenyl)-1λ⁴-chromen-1-ylium = 3-[(6-carboxy-3,4,5-trihydroxyoxan-2-yl)oxy]-7-hydroxy-5-{[3,4,5-trihydroxy-6-(hydroxymethyl)oxan-2-yl]oxy}-2-(3,4,5-trihydroxyphenyl)-1λ⁴-chromen-1-ylium
3,7-dihydroxy-5-{[3,4,5-trihydroxy-6-(hydroxymethyl)oxan-2-yl]oxy}-2-(3,4,5-trihydroxyphenyl)-1λ⁴-chromen-1-ylium = 2-{3-[(6-carboxy-3,4,5-trihydroxyoxan-2-yl)oxy]-4,5-dihydroxyphenyl}-3,7-dihydroxy-5-{[3,4,5-trihydroxy-6-(hydroxymethyl)oxan-2-yl]oxy}-1λ⁴-chromen-1-ylium
3,7-dihydroxy-5-{[3,4,5-trihydroxy-6-(hydroxymethyl)oxan-2-yl]oxy}-2-(3,4,5-trihydroxyphenyl)-1λ⁴-chromen-1-ylium = 2-{4-[(6-carboxy-3,4,5-trihydroxyoxan-2-yl)oxy]-3,5-dihydroxyphenyl}-3,7-dihydroxy-5-{[3,4,5-trihydroxy-6-(hydroxymethyl)oxan-2-yl]oxy}-1λ⁴-chromen-1-ylium
3,7-dihydroxy-5-{[3,4,5-trihydroxy-6-(hydroxymethyl)oxan-2-yl]oxy}-2-(3,4,5-trihydroxyphenyl)-1λ⁴-chromen-1-ylium = 7-[(6-carboxy-3,4,5-trihydroxyoxan-2-yl)oxy]-3-hydroxy-5-{[3,4,5-trihydroxy-6-(hydroxymethyl)oxan-2-yl]oxy}-2-(3,4,5-trihydroxyphenyl)-1λ⁴-chromen-1-ylium
2-(3,4-dihydroxyphenyl)-5,7-dihydroxy-6,8-bis[3,4,5-trihydroxy-6-(hydroxymethyl)oxan-2-yl]-4H-chromen-4-one = 6-(5-{5,7-dihydroxy-4-oxo-6,8-bis[3,4,5-trihydroxy-6-(hydroxymethyl)oxan-2-yl]-4H-chromen-2-yl}-2-hydroxyphenoxy)-3,4,5-trihydroxyoxane-2-carboxylic acid
2-(3,4-dihydroxyphenyl)-5,7-dihydroxy-6,8-bis[3,4,5-trihydroxy-6-(hydroxymethyl)oxan-2-yl]-4H-chromen-4-one = 6-(4-{5,7-dihydroxy-4-oxo-6,8-bis[3,4,5-trihydroxy-6-(hydroxymethyl)oxan-2-yl]-4H-chromen-2-yl}-2-hydroxyphenoxy)-3,4,5-trihydroxyoxane-2-carboxylic acid
2-(3,4-dihydroxyphenyl)-5,7-dihydroxy-6,8-bis[3,4,5-trihydroxy-6-(hydroxymethyl)oxan-2-yl]-4H-chromen-4-one = 6-{[2-(3,4-dihydroxyphenyl)-7-hydroxy-4-oxo-6,8-bis[3,4,5-trihydroxy-6-(hydroxymethyl)oxan-2-yl]-4H-chromen-5-yl]oxy}-3,4,5-trihydroxyoxane-2-carboxylic acid
2-(3,4-dihydroxyphenyl)-5,7-dihydroxy-6,8-bis[3,4,5-trihydroxy-6-(hydroxymethyl)oxan-2-yl]-4H-chromen-4-one = 6-{[2-(3,4-dihydroxyphenyl)-5-hydroxy-4-oxo-6,8-bis[3,4,5-trihydroxy-6-(hydroxymethyl)oxan-2-yl]-4H-chromen-7-yl]oxy}-3,4,5-trihydroxyoxane-2-carboxylic acid
2-(3,4-dihydroxyphenyl)-5,7-dihydroxy-6,8-bis[3,4,5-trihydroxy-6-(hydroxymethyl)oxan-2-yl]-4H-chromen-4-one = (5-{5,7-dihydroxy-4-oxo-6,8-bis[3,4,5-trihydroxy-6-(hydroxymethyl)oxan-2-yl]-4H-chromen-2-yl}-2-hydroxyphenyl)oxidanesulfonic acid
2-(3,4-dihydroxyphenyl)-5,7-dihydroxy-6,8-bis[3,4,5-trihydroxy-6-(hydroxymethyl)oxan-2-yl]-4H-chromen-4-one = ({6-[2-(3,4-dihydroxyphenyl)-5,7-dihydroxy-4-oxo-6-[3,4,5-trihydroxy-6-(hydroxymethyl)oxan-2-yl]-4H-chromen-8-yl]-3,4,5-trihydroxyoxan-2-yl}methoxy)sulfonic acid
2-(3,4-dihydroxyphenyl)-5,7-dihydroxy-6,8-bis[3,4,5-trihydroxy-6-(hydroxymethyl)oxan-2-yl]-4H-chromen-4-one = ({6-[2-(3,4-dihydroxyphenyl)-5,7-dihydroxy-4-oxo-8-[3,4,5-trihydroxy-6-(hydroxymethyl)oxan-2-yl]-4H-chromen-6-yl]-3,4,5-trihydroxyoxan-2-yl}methoxy)sulfonic acid
2-(3,4-dihydroxyphenyl)-5,7-dihydroxy-6,8-bis[3,4,5-trihydroxy-6-(hydroxymethyl)oxan-2-yl]-4H-chromen-4-one = {2-[2-(3,4-dihydroxyphenyl)-5,7-dihydroxy-4-oxo-6-[3,4,5-trihydroxy-6-(hydroxymethyl)oxan-2-yl]-4H-chromen-8-yl]-4,5-dihydroxy-6-(hydroxymethyl)oxan-3-yl}oxidanesulfonic acid
2-(3,4-dihydroxyphenyl)-5,7-dihydroxy-6,8-bis[3,4,5-trihydroxy-6-(hydroxymethyl)oxan-2-yl]-4H-chromen-4-one = {2-[2-(3,4-dihydroxyphenyl)-5,7-dihydroxy-4-oxo-6-[3,4,5-trihydroxy-6-(hydroxymethyl)oxan-2-yl]-4H-chromen-8-yl]-3,5-dihydroxy-6-(hydroxymethyl)oxan-4-yl}oxidanesulfonic acid
2-(3,4-dihydroxyphenyl)-5,7-dihydroxy-6,8-bis[3,4,5-trihydroxy-6-(hydroxymethyl)oxan-2-yl]-4H-chromen-4-one = {6-[2-(3,4-dihydroxyphenyl)-5,7-dihydroxy-4-oxo-6-[3,4,5-trihydroxy-6-(hydroxymethyl)oxan-2-yl]-4H-chromen-8-yl]-4,5-dihydroxy-2-(hydroxymethyl)oxan-3-yl}oxidanesulfonic acid
2-(3,4-dihydroxyphenyl)-5,7-dihydroxy-6,8-bis[3,4,5-trihydroxy-6-(hydroxymethyl)oxan-2-yl]-4H-chromen-4-one = {6-[2-(3,4-dihydroxyphenyl)-5,7-dihydroxy-4-oxo-8-[3,4,5-trihydroxy-6-(hydroxymethyl)oxan-2-yl]-4H-chromen-6-yl]-4,5-dihydroxy-2-(hydroxymethyl)oxan-3-yl}oxidanesulfonic acid
2-(3,4-dihydroxyphenyl)-5,7-dihydroxy-6,8-bis[3,4,5-trihydroxy-6-(hydroxymethyl)oxan-2-yl]-4H-chromen-4-one = {2-[2-(3,4-dihydroxyphenyl)-5,7-dihydroxy-4-oxo-8-[3,4,5-trihydroxy-6-(hydroxymethyl)oxan-2-yl]-4H-chromen-6-yl]-3,5-dihydroxy-6-(hydroxymethyl)oxan-4-yl}oxidanesulfonic acid
2-(3,4-dihydroxyphenyl)-5,7-dihydroxy-6,8-bis[3,4,5-trihydroxy-6-(hydroxymethyl)oxan-2-yl]-4H-chromen-4-one = {2-[2-(3,4-dihydroxyphenyl)-5,7-dihydroxy-4-oxo-8-[3,4,5-trihydroxy-6-(hydroxymethyl)oxan-2-yl]-4H-chromen-6-yl]-4,5-dihydroxy-6-(hydroxymethyl)oxan-3-yl}oxidanesulfonic acid
5,7-dihydroxy-2-phenyl-6,8-bis[3,4,5-trihydroxy-6-(hydroxymethyl)oxan-2-yl]-4H-chromen-4-one = 3,4,5-trihydroxy-6-({7-hydroxy-4-oxo-2-phenyl-6,8-bis[3,4,5-trihydroxy-6-(hydroxymethyl)oxan-2-yl]-4H-chromen-5-yl}oxy)oxane-2-carboxylic acid
5,7-dihydroxy-2-phenyl-6,8-bis[3,4,5-trihydroxy-6-(hydroxymethyl)oxan-2-yl]-4H-chromen-4-one = 3,4,5-trihydroxy-6-({5-hydroxy-4-oxo-2-phenyl-6,8-bis[3,4,5-trihydroxy-6-(hydroxymethyl)oxan-2-yl]-4H-chromen-7-yl}oxy)oxane-2-carboxylic acid
5,7-dihydroxy-2-phenyl-6,8-bis[3,4,5-trihydroxy-6-(hydroxymethyl)oxan-2-yl]-4H-chromen-4-one = [(6-{5,7-dihydroxy-4-oxo-2-phenyl-6-[3,4,5-trihydroxy-6-(hydroxymethyl)oxan-2-yl]-4H-chromen-8-yl}-3,4,5-trihydroxyoxan-2-yl)methoxy]sulfonic acid
5,7-dihydroxy-2-phenyl-6,8-bis[3,4,5-trihydroxy-6-(hydroxymethyl)oxan-2-yl]-4H-chromen-4-one = [(6-{5,7-dihydroxy-4-oxo-2-phenyl-8-[3,4,5-trihydroxy-6-(hydroxymethyl)oxan-2-yl]-4H-chromen-6-yl}-3,4,5-trihydroxyoxan-2-yl)methoxy]sulfonic acid
5,7-dihydroxy-2-phenyl-6,8-bis[3,4,5-trihydroxy-6-(hydroxymethyl)oxan-2-yl]-4H-chromen-4-one = (2-{5,7-dihydroxy-4-oxo-2-phenyl-6-[3,4,5-trihydroxy-6-(hydroxymethyl)oxan-2-yl]-4H-chromen-8-yl}-4,5-dihydroxy-6-(hydroxymethyl)oxan-3-yl)oxidanesulfonic acid
5,7-dihydroxy-2-phenyl-6,8-bis[3,4,5-trihydroxy-6-(hydroxymethyl)oxan-2-yl]-4H-chromen-4-one = (2-{5,7-dihydroxy-4-oxo-2-phenyl-6-[3,4,5-trihydroxy-6-(hydroxymethyl)oxan-2-yl]-4H-chromen-8-yl}-3,5-dihydroxy-6-(hydroxymethyl)oxan-4-yl)oxidanesulfonic acid
5,7-dihydroxy-2-phenyl-6,8-bis[3,4,5-trihydroxy-6-(hydroxymethyl)oxan-2-yl]-4H-chromen-4-one = (6-{5,7-dihydroxy-4-oxo-2-phenyl-6-[3,4,5-trihydroxy-6-(hydroxymethyl)oxan-2-yl]-4H-chromen-8-yl}-4,5-dihydroxy-2-(hydroxymethyl)oxan-3-yl)oxidanesulfonic acid
5,7-dihydroxy-2-phenyl-6,8-bis[3,4,5-trihydroxy-6-(hydroxymethyl)oxan-2-yl]-4H-chromen-4-one = (6-{5,7-dihydroxy-4-oxo-2-phenyl-8-[3,4,5-trihydroxy-6-(hydroxymethyl)oxan-2-yl]-4H-chromen-6-yl}-4,5-dihydroxy-2-(hydroxymethyl)oxan-3-yl)oxidanesulfonic acid
5,7-dihydroxy-2-phenyl-6,8-bis[3,4,5-trihydroxy-6-(hydroxymethyl)oxan-2-yl]-4H-chromen-4-one = (2-{5,7-dihydroxy-4-oxo-2-phenyl-8-[3,4,5-trihydroxy-6-(hydroxymethyl)oxan-2-yl]-4H-chromen-6-yl}-3,5-dihydroxy-6-(hydroxymethyl)oxan-4-yl)oxidanesulfonic acid
5,7-dihydroxy-2-phenyl-6,8-bis[3,4,5-trihydroxy-6-(hydroxymethyl)oxan-2-yl]-4H-chromen-4-one = (2-{5,7-dihydroxy-4-oxo-2-phenyl-8-[3,4,5-trihydroxy-6-(hydroxymethyl)oxan-2-yl]-4H-chromen-6-yl}-4,5-dihydroxy-6-(hydroxymethyl)oxan-3-yl)oxidanesulfonic acid
5,7-dihydroxy-2-(3-hydroxyphenyl)-6,8-bis[3,4,5-trihydroxy-6-(hydroxymethyl)oxan-2-yl]-4H-chromen-4-one = 6-(3-{5,7-dihydroxy-4-oxo-6,8-bis[3,4,5-trihydroxy-6-(hydroxymethyl)oxan-2-yl]-4H-chromen-2-yl}phenoxy)-3,4,5-trihydroxyoxane-2-carboxylic acid
5,7-dihydroxy-2-(3-hydroxyphenyl)-6,8-bis[3,4,5-trihydroxy-6-(hydroxymethyl)oxan-2-yl]-4H-chromen-4-one = 3,4,5-trihydroxy-6-{[7-hydroxy-2-(3-hydroxyphenyl)-4-oxo-6,8-bis[3,4,5-trihydroxy-6-(hydroxymethyl)oxan-2-yl]-4H-chromen-5-yl]oxy}oxane-2-carboxylic acid
5,7-dihydroxy-2-(3-hydroxyphenyl)-6,8-bis[3,4,5-trihydroxy-6-(hydroxymethyl)oxan-2-yl]-4H-chromen-4-one = 3,4,5-trihydroxy-6-{[5-hydroxy-2-(3-hydroxyphenyl)-4-oxo-6,8-bis[3,4,5-trihydroxy-6-(hydroxymethyl)oxan-2-yl]-4H-chromen-7-yl]oxy}oxane-2-carboxylic acid
5,7-dihydroxy-2-(3-hydroxyphenyl)-6,8-bis[3,4,5-trihydroxy-6-(hydroxymethyl)oxan-2-yl]-4H-chromen-4-one = ({6-[5,7-dihydroxy-2-(3-hydroxyphenyl)-4-oxo-6-[3,4,5-trihydroxy-6-(hydroxymethyl)oxan-2-yl]-4H-chromen-8-yl]-3,4,5-trihydroxyoxan-2-yl}methoxy)sulfonic acid
5,7-dihydroxy-2-(3-hydroxyphenyl)-6,8-bis[3,4,5-trihydroxy-6-(hydroxymethyl)oxan-2-yl]-4H-chromen-4-one = ({6-[5,7-dihydroxy-2-(3-hydroxyphenyl)-4-oxo-8-[3,4,5-trihydroxy-6-(hydroxymethyl)oxan-2-yl]-4H-chromen-6-yl]-3,4,5-trihydroxyoxan-2-yl}methoxy)sulfonic acid
5,7-dihydroxy-2-(3-hydroxyphenyl)-6,8-bis[3,4,5-trihydroxy-6-(hydroxymethyl)oxan-2-yl]-4H-chromen-4-one = {2-[5,7-dihydroxy-2-(3-hydroxyphenyl)-4-oxo-6-[3,4,5-trihydroxy-6-(hydroxymethyl)oxan-2-yl]-4H-chromen-8-yl]-4,5-dihydroxy-6-(hydroxymethyl)oxan-3-yl}oxidanesulfonic acid
5,7-dihydroxy-2-(3-hydroxyphenyl)-6,8-bis[3,4,5-trihydroxy-6-(hydroxymethyl)oxan-2-yl]-4H-chromen-4-one = {2-[5,7-dihydroxy-2-(3-hydroxyphenyl)-4-oxo-6-[3,4,5-trihydroxy-6-(hydroxymethyl)oxan-2-yl]-4H-chromen-8-yl]-3,5-dihydroxy-6-(hydroxymethyl)oxan-4-yl}oxidanesulfonic acid
5,7-dihydroxy-2-(3-hydroxyphenyl)-6,8-bis[3,4,5-trihydroxy-6-(hydroxymethyl)oxan-2-yl]-4H-chromen-4-one = {6-[5,7-dihydroxy-2-(3-hydroxyphenyl)-4-oxo-6-[3,4,5-trihydroxy-6-(hydroxymethyl)oxan-2-yl]-4H-chromen-8-yl]-4,5-dihydroxy-2-(hydroxymethyl)oxan-3-yl}oxidanesulfonic acid
5,7-dihydroxy-2-(3-hydroxyphenyl)-6,8-bis[3,4,5-trihydroxy-6-(hydroxymethyl)oxan-2-yl]-4H-chromen-4-one = {6-[5,7-dihydroxy-2-(3-hydroxyphenyl)-4-oxo-8-[3,4,5-trihydroxy-6-(hydroxymethyl)oxan-2-yl]-4H-chromen-6-yl]-4,5-dihydroxy-2-(hydroxymethyl)oxan-3-yl}oxidanesulfonic acid
5,7-dihydroxy-2-(3-hydroxyphenyl)-6,8-bis[3,4,5-trihydroxy-6-(hydroxymethyl)oxan-2-yl]-4H-chromen-4-one = {2-[5,7-dihydroxy-2-(3-hydroxyphenyl)-4-oxo-8-[3,4,5-trihydroxy-6-(hydroxymethyl)oxan-2-yl]-4H-chromen-6-yl]-3,5-dihydroxy-6-(hydroxymethyl)oxan-4-yl}oxidanesulfonic acid
5,7-dihydroxy-2-(3-hydroxyphenyl)-6,8-bis[3,4,5-trihydroxy-6-(hydroxymethyl)oxan-2-yl]-4H-chromen-4-one = {2-[5,7-dihydroxy-2-(3-hydroxyphenyl)-4-oxo-8-[3,4,5-trihydroxy-6-(hydroxymethyl)oxan-2-yl]-4H-chromen-6-yl]-4,5-dihydroxy-6-(hydroxymethyl)oxan-3-yl}oxidanesulfonic acid
3-[7-methoxy-2-(7-methoxy-2H-1,3-benzodioxol-5-yl)-3-methyl-2,3-dihydro-1-benzofuran-5-yl]prop-2-en-1-ol = 3,4,5-trihydroxy-6-({3-[7-methoxy-2-(7-methoxy-2H-1,3-benzodioxol-5-yl)-3-methyl-2,3-dihydro-1-benzofuran-5-yl]prop-2-en-1-yl}oxy)oxane-2-carboxylic acid
3-[7-methoxy-2-(7-methoxy-2H-1,3-benzodioxol-5-yl)-3-methyl-2,3-dihydro-1-benzofuran-5-yl]prop-2-en-1-ol = ({3-[7-methoxy-2-(7-methoxy-2H-1,3-benzodioxol-5-yl)-3-methyl-2,3-dihydro-1-benzofuran-5-yl]prop-2-en-1-yl}oxy)sulfonic acid
7-methoxy-2-(7-methoxy-2H-1,3-benzodioxol-5-yl)-3-methyl-5-(prop-1-en-1-yl)-2,3-dihydro-1-benzofuran-3-ol = 3,4,5-trihydroxy-6-{[7-methoxy-2-(7-methoxy-2H-1,3-benzodioxol-5-yl)-3-methyl-5-(prop-1-en-1-yl)-2,3-dihydro-1-benzofuran-3-yl]oxy}oxane-2-carboxylic acid
4-methoxy-6-[7-methoxy-3-methyl-5-(prop-1-en-1-yl)-2,3-dihydro-1-benzofuran-2-yl]-2H-1,3-benzodioxol-5-ol = 3,4,5-trihydroxy-6-({4-methoxy-6-[7-methoxy-3-methyl-5-(prop-1-en-1-yl)-2,3-dihydro-1-benzofuran-2-yl]-2H-1,3-benzodioxol-5-yl}oxy)oxane-2-carboxylic acid
7-methoxy-2-(7-methoxy-2H-1,3-benzodioxol-5-yl)-3-methyl-5-(prop-1-en-1-yl)-2,3-dihydro-1-benzofuran-6-ol = 3,4,5-trihydroxy-6-{[7-methoxy-2-(7-methoxy-2H-1,3-benzodioxol-5-yl)-3-methyl-5-(prop-1-en-1-yl)-2,3-dihydro-1-benzofuran-6-yl]oxy}oxane-2-carboxylic acid
6-[7-methoxy-3-methyl-5-(prop-1-en-1-yl)-2,3-dihydro-1-benzofuran-2-yl]-2H-1,3-benzodioxol-4-ol = 3,4,5-trihydroxy-6-({6-[7-methoxy-3-methyl-5-(prop-1-en-1-yl)-2,3-dihydro-1-benzofuran-2-yl]-2H-1,3-benzodioxol-4-yl}oxy)oxane-2-carboxylic acid
2-(7-methoxy-2H-1,3-benzodioxol-5-yl)-3-methyl-5-(prop-1-en-1-yl)-2,3-dihydro-1-benzofuran-7-ol = 3,4,5-trihydroxy-6-{[2-(7-methoxy-2H-1,3-benzodioxol-5-yl)-3-methyl-5-(prop-1-en-1-yl)-2,3-dihydro-1-benzofuran-7-yl]oxy}oxane-2-carboxylic acid
4-methoxy-6-[7-methoxy-3-methyl-5-(3-methyloxiran-2-yl)-2,3-dihydro-1-benzofuran-2-yl]-2H-1,3-benzodioxole = 2-amino-4-({1-[(carboxymethyl)-C-hydroxycarbonimidoyl]-2-({1-hydroxy-1-[7-methoxy-2-(7-methoxy-2H-1,3-benzodioxol-5-yl)-3-methyl-2,3-dihydro-1-benzofuran-5-yl]propan-2-yl}sulfanyl)ethyl}-C-hydroxycarbonimidoyl)butanoic acid
4-methoxy-6-[7-methoxy-3-methyl-5-(3-methyloxiran-2-yl)-2,3-dihydro-1-benzofuran-2-yl]-2H-1,3-benzodioxole = 2-amino-4-({1-[(carboxymethyl)-C-hydroxycarbonimidoyl]-2-({2-hydroxy-1-[7-methoxy-2-(7-methoxy-2H-1,3-benzodioxol-5-yl)-3-methyl-2,3-dihydro-1-benzofuran-5-yl]propyl}sulfanyl)ethyl}-C-hydroxycarbonimidoyl)butanoic acid
3-methoxy-5-[7-methoxy-3-methyl-5-(prop-1-en-1-yl)-2,3-dihydro-1-benzofuran-2-yl]benzene-1,2-diol = 3,4,5-trihydroxy-6-{2-hydroxy-3-methoxy-5-[7-methoxy-3-methyl-5-(prop-1-en-1-yl)-2,3-dihydro-1-benzofuran-2-yl]phenoxy}oxane-2-carboxylic acid
3-methoxy-5-[7-methoxy-3-methyl-5-(prop-1-en-1-yl)-2,3-dihydro-1-benzofuran-2-yl]benzene-1,2-diol = 3,4,5-trihydroxy-6-{2-hydroxy-6-methoxy-4-[7-methoxy-3-methyl-5-(prop-1-en-1-yl)-2,3-dihydro-1-benzofuran-2-yl]phenoxy}oxane-2-carboxylic acid
[7-methoxy-2-(7-methoxy-2H-1,3-benzodioxol-5-yl)-5-(prop-1-en-1-yl)-2,3-dihydro-1-benzofuran-3-yl]methanol = 3,4,5-trihydroxy-6-{[7-methoxy-2-(7-methoxy-2H-1,3-benzodioxol-5-yl)-5-(prop-1-en-1-yl)-2,3-dihydro-1-benzofuran-3-yl]methoxy}oxane-2-carboxylic acid